Reaction: beta-alanine + N(pros)-methyl-L-histidine = anserine + H2O
Mass and charge balanced.
Compounds:
- beta-alanine (MNXM144; chebi:57966), C3H7NO2, charge 0, SMILES [NH3+]CCC(=O)[O-]
- N(pros)-methyl-L-histidine (MNXM739680; chebi:143076), C7H11N3O2, charge 0, SMILES CN1C=NC=C1C[C@H]([NH3+])C(=O)[O-]
- anserine (MNXM2639; chebi:58445), C10H16N4O3, charge 0, SMILES CN1C=NC=C1C[C@H](NC(=O)CC[NH3+])C(=O)[O-]
- H2O (WATER; mnx:WATER), H2O, charge 0, SMILES [H]O[H]

The same reaction in each source database:
- KEGG: beta-Alanyl-N(pi)-methyl-L-histidine + H2O <=> beta-Alanine + N(pi)-Methyl-L-histidine
- MetaCyc: Npi-methyl-L-histidine + beta-alanine => anserine + H2O
- MetaCyc: H2O + anserine => Npi-methyl-L-histidine + beta-alanine
- Rhea: anserine + H2O = N(pros)-methyl-L-histidine + beta-alanine
- ModelSEED: H2O + Anserine = beta-Alanine + 1-Methylhistidine

Names: beta-alanyl-N(pi)-methyl-L-histidine hydrolase; anserine hydrolase; beta-alanyl-Npi-methyl-L-histidine hydrolase; beta-Alanyl-N(pai)-methyl-L-histidine hydrolase; R03288; beta-Ala-His dipeptidase; Xaa-methyl-His dipeptidase
EC numbers: 3.4.13.20 (beta-Ala-His dipeptidase); 3.4.13.5 (Xaa-methyl-His dipeptidase); 4.2.1
Source identifiers: KEGG R03288, MetaCyc RXN-24087, MetaCyc X-METHYL-HIS-DIPEPTIDASE-RXN, Rhea 59576, ModelSEED rxn02353
MetaNetX MNXR152127
